Ifosfamide (JAN/USP/INN)
KEGG drug D00343
Also called: Ifex (TN)

Properties:
* Formula: C7H15Cl2N2O2P
* Exact mass: 260.0248
* Mol weight: 261.08

Efficacy:
* Antineoplastic, Alkylating agent

Diseases:
* Testicular cancer

Targets:
* DNA

Metabolism:
* Enzyme: CYP3A4

Class:
* Antineoplastic
* DG01677  Alkylating agent
* DG01678  Nitrogen mustard analog
* DG01720  Isophosphoramide mustard analog
* Metabolizing enzyme substrate
* DG01633  CYP3A/CYP3A4 substrate
* DG02913  CYP3A4 substrate

Classification:
* Anatomical Therapeutic Chemical (ATC) classification > L ANTINEOPLASTIC AND IMMUNOMODULATING AGENTS > L01 ANTINEOPLASTIC AGENTS > L01A ALKYLATING AGENTS > L01AA Nitrogen mustard analogues > L01AA06 Ifosfamide
* USP drug classification > Antineoplastics > Alkylating Agents > Nitrogen Mustards > Ifosfamide
* Therapeutic category of drugs in Japan > 4  Agents affecting cellular function > 42  Antineoplastics > 421  Alkylating agents > 4211  Chlorethylamines
* Drug groups > Antineoplastic > DG01677  Alkylating agent > DG01678  Nitrogen mustard analog > DG01720  Isophosphoramide mustard analog
* Drug groups > Metabolizing enzyme substrate > DG01633  CYP3A/CYP3A4 substrate > DG02913  CYP3A4 substrate
* Drug metabolizing enzymes and transporters [br08309.html] > Drug metabolizing enzymes
* Prodrugs [br08324.html]

Comment:
* Active form of prodrug: 4-Hydroxyifosfamide
* Same as: C07047
* Therapeutic category: 4211
* ATC code: L01AA06
* Product: D00343<JP/US>

Cross-references:
* CAS: 3778-73-2
* PubChem: 7847409
* LigandBox: D00343
* NIKKAJI: J2.196B
